cardiolipin (Homo sapiens): relations recorded in Recon X
Pathway Commons derived these pairs by rule from the database's reactions. Any PMIDs belong to those reactions, and may not test the pair.

cardiolipin is produced from CDP-diacylglycerol(2-) [PMID 10799718, 16547353, 16678169]; phosphatidylglycerol(1-) [PMID 10799718].